Text mining of the figure suggests these Homo sapiens genes: NOS2, TNFAIP3, TSLP

Caption: The SUMO pathway plays a crucial role in IBD: model representation of importance of SUMOylation in intestinal health and disease. Steady-state events of the healthy epithelium are represented on the left. A fine balance between SUMOylated and non-SUMOylated proteins is maintained. During the onset of disease, due to downregulation of the sole E2 SUMO conjugating enzyme Ubc9, the balance of SUMOylated and non-SUMOylated proteins is tilted as shown in the see-saw. This activates the NFκB signalling pathway via master signalling regulator Akt1. These changes results in upregulation of transcriptional factors like cFOS, cJUN, RelA, STAT1, BIRC3 (upward arrows). Release of chemokine IL-8/CXCL8 for neutrophil recruitment and lower levels of anti-inflammatory cytokine IL-10 and TSLP further aggravate the condition (severely inflamed cell on the right side). These events leads to compromised expression of wound-healing markers TNFAIP3 and TNFAIP8 (downward arrows) leading to impaired wound healing.
Paper: SUMOylation pathway alteration coupled with downregulation of SUMO E2 enzyme at mucosal epithelium modulates inflammation in inflammatory bowel disease. Salman Ahmad Mustfa, et al. Open Biol. 2017 Jun;7(6):170024. PMC5493774, F9
Pathway figure: SUMO pathway plays a crucial role in IBD: model representation of importance of SUMOylation in intestinal health and disease
